microRNA 451
KEGG ortholog K17172
Symbol: MIR451

## Pathways
- MicroRNAs in cancer (map05206)

## Functional classification
- KEGG Orthology (KO) > Brite Hierarchies > Protein families: signaling and cellular processes > Exosome
- KEGG Orthology (KO) > Brite Hierarchies > RNA family > Non-coding RNAs
- Exosome > Exosomal RNA > Exosomal RNA of hepatic cancer cells
- Non-coding RNAs > Other eukaryotic RNA > Micro RNA

## Genes in model organisms
- Homo sapiens (human): MIR451A
- Mus musculus (house mouse): Mir451a
- Rattus norvegicus (rat): Mir451a
- Danio rerio (zebrafish): dre-mir-451a

## References
- Liu N et al. MiR-451 inhibits cell growth and invasion by targeting MIF and is associated with survival in nasopharyngeal carcinoma. Mol Cancer 12:123 (2013) PMID:24138931
